Relations of Homo sapiens MYL5 in Comparative Toxicogenomics Database, through Pathway Commons
Pathway Commons computed the links between genes from records about chemicals. Many just mean that two genes share a chemical or a treatment in the cited papers.

MYL5 has its expression controlled by INS [PMID 28628672]; NOG [PMID 27188386].
MYL5 is affected by 2,3,7,8-tetrachlorodibenzodioxine [PMID 21632981]; 2-methylcholine [PMID 21179406]; 3-isobutyl-1-methyl-7H-xanthine [PMID 28628672]; 4,4'-sulfonyldiphenol [PMID 28628672]; Aflatoxin B2 alpha [PMID 30157460]; Arsenic [PMID 32525701]; CGP 52608 [PMID 28238834]; N(alpha)-methyl-L-tryptophan [PMID 31054353]; all-trans-retinoic acid [PMID 33167477]; atrazine [PMID 22378314]; benzene [PMID 19162166]; benzo[a]pyrene [PMID 20106945, 26314263, 27901495, 30157460]; benzo[e]pyrene [PMID 30157460]; bis(2-ethylhexyl) phthalate [PMID 31163220]; cobalt dichloride [PMID 26314263]; copper(II) sulfate [PMID 19549813]; cyclosporin A [PMID 25562108]; dexamethasone [PMID 28628672]; dorsomorphin [PMID 27188386]; indometacin [PMID 28628672]; iron dichloride [PMID 35984750]; methapyrilene [PMID 30157460]; methylmercury chloride [PMID 28001369]; methylmercury(1+) [PMID 26314263]; ochratoxin A [PMID 26314263].
MYL5 is affected by quercetin [PMID 21632981]; simvastatin [PMID 17183729]; sodium dodecyl sulfate [PMID 31734321]; testosterone enanthate [PMID 17440010]; thapsigargin [PMID 22378314]; tributylstannane [PMID 26314263]; tunicamycin [PMID 29453283]; urethane [PMID 28818685]; valproic acid [PMID 23179753, 26272509, 27188386, 28001369, 29154799].
MYL5 is in a complex with RORA.